Lividomycin B (cpd17987) in ModelSEED biochemistry

formula C23H50N5O13, charge 5; SMILES [NH3+]C[C@@H]1O[C@H](O[C@H]2[C@@H](O)[C@H](O[C@@H]3[C@@H](O)[C@H]([NH3+])C[C@H]([NH3+])[C@H]3O[C@H]3O[C@H](CO)[C@@H](O)C[C@H]3[NH3+])O[C@@H]2CO)[C@H]([NH3+])[C@@H](O)[C@@H]1O; InChIKey BRSBFYLXCMGALM-CDEWKRIDSA-S

KEGG C18003; MetaCyc CPD-14176

Formed in:
- H2O [inside] + ATP [inside] + Lividomycin B [inside] => ADP [inside] + Phosphate [inside] + H+ [inside] + Lividomycin B [outside] (rxn18810, EC 3.6.3.44)